Reaction: N,N-Dihydroxy-L-tyrosine <=> (E)-4-Hydroxyphenylacetaldehyde oxime + CO2 + H2O
KEGG reaction R07190

Equation:
N,N-Dihydroxy-L-tyrosine <=> (E)-4-Hydroxyphenylacetaldehyde oxime + CO2 + H2O

Compounds:
- H2O (C00001, H2O)
- CO2 (C00011, CO2)
- (E)-4-Hydroxyphenylacetaldoxime (C04350, C8H9NO2)
- N,N-Dihydroxy-L-tyrosine (C15503, C9H11NO5)

Pathways:
- Cyanoamino acid metabolism (map00460)
- Metabolic pathways (map01100)
- Biosynthesis of secondary metabolites (map01110)

Modules:
- Cyanogenic glycoside biosynthesis, tyrosine => dhurrin (M00369)

Enzymes:
- tyrosine N-monooxygenase (EC 1.14.14.36)

Orthologs:
- tyrosine N-monooxygenase (CYP79A1, K13027)

Comment:
- the second step of two-step reaction (R04460+R07190 or R06585), following after R04460
- the last step of three-step reaction (see R10671, R00730+R04460+R07190)

Cross-references:
- RHEA: 23047
